Pathway: 1-deoxy-D-xylulose 5-phosphate biosynthesis
Organism: Hamiltonella defensa subsp. Acyrthosiphon pisum (strain 5AT)

Class: Metabolic intermediate biosynthesis

Sub-pathway: 1-deoxy-D-xylulose 5-phosphate from D-glyceraldehyde 3-phosphate and pyruvate
Step 1 of 1: 1-deoxy-D-xylulose-5-phosphate synthase, gene dxs (HDEF_1608), UniProt C4K6M7, EC 2.2.1.7
  D-glyceraldehyde 3-phosphate + pyruvate + H(+) = 1-deoxy-D-xylulose 5-phosphate + CO2 [RHEA:12605]
  Cofactors: Mg(2+), thiamine diphosphate
  Evidence for the pathway: by sequence model
